Organism: Homo sapiens
Location: Peripheral membrane protein; Peripheral membrane protein; Membrane; Cytoplasmic side; Cytoplasmic side; Cytoplasmic vesicle membrane; coated pit
General function: Involved in binding
Specific function: Clathrin is the major protein of the polyhedral coat of coated pits and vesicles. Two different adapter protein complexes link the clathrin lattice either to the plasma membrane or to the trans-Golgi network
Domains: Clathrin-link (PF09268), Clathrin_propel (PF01394)

Associated metabolites
Calcium

Gene Ontology
Component: membrane coat; protein complex; macromolecular complex; clathrin coat of coated pit; clathrin coat; clathrin vesicle coat; clathrin coat of trans-golgi network vesicle
Function: structural molecule activity; protein binding; binding
Process: intracellular protein transport; protein transport; vesicle-mediated transport; transport; establishment of localization

References
PMID 14702039, PMID 19608861, PMID 17081983, PMID 19534553, PMID 8733128, PMID 8733129, PMID 8844170

Protein: Clathrin heavy chain 2 (gene CLTCL1, UniProt P53675, HMDBP07613, locus 22q11.2|22q11.21); also called CLH-22, Clathrin heavy chain on chromosome 22